Pathway figure: Unified pathway towards ribonucleosides starting from formamidopyrimides 29 and 3‐aminoisoxazole 38.[, , ]
Paper: Prebiotic Nucleoside Synthesis: The Selectivity of Simplicity. Florian M. Kruse, et al. Chemistry. 2020 Nov 20;26(65):14776-14790. PMC7756251, Scheme 15

Caption: A unified pathway towards ribonucleosides starting from formamidopyrimides 29 and 3‐aminoisoxazole 38.[, , ]
